Drug: Decoquinate (USP/INN)
KEGG drug D03667
Also called: Deccox (TN)

Properties
- Formula: C24H35NO5
- Exact mass: 417.2515
- Mol weight: 417.54

Efficacy
- Coccidiostat (for poultry)

Comment
- veterinary medicine

Cross-references
- CAS: 18507-89-6
- PubChem: 17397763
- LigandBox: D03667
- J-GLOBAL: J10.996G
